pthlha (ZFIN:ZDB-GENE-050119-9)
GO-CAM causal activity model. Organism: Danio rerio.

Annotated activities:
- pthlha acts causally upstream of or within embryonic cranial skeleton morphogenesis [mutant phenotype: PMID 22761277]
- pthlha acts causally upstream of or within dorsal aorta development [mutant phenotype: PMID 23559631]
- pthlha acts causally upstream of or within bone mineralization [mutant phenotype: PMID 22761277]